# PRKN mutation
KEGG variant 5071v1, Homo sapiens
Type: Loss of function
Gene: PRKN  E3 ubiquitin-protein ligase parkin isoform 1

[Variations]
- mutations; OmimVar: 602544

[Networks]
- Dopamine and serotonin metabolism (nt06028)
- Parkinson disease (nt06463)
- Pathways of neurodegeneration (nt06466)
- Mitophagy (nt06536)

[Diseases]
- Parkinson disease (H00057)
- Parkinsonian syndrome (H01600)

[References]
- Chen H et al. A homozygous parkin p.G284R mutation in a Chinese family with autosomal recessive juvenile parkinsonism. Neurosci Lett 624:100-4 (2016) doi:10.1016/j.neulet.2016.05.011
- Maruyama M et al. Novel mutations, pseudo-dominant inheritance, and possible familial affects in patients with autosomal recessive juvenile parkinsonism.
- Hattori N et al. Point mutations (Thr240Arg and Gln311Stop) [correction of Thr240Arg and Ala311Stop] in the Parkin gene. Biochem Biophys Res Commun 249:754-8 (1998) PMID:9731209
- Sriram SR et al. Familial-associated mutations differentially disrupt the solubility, localization, binding and ubiquitination properties of parkin. Hum Mol Genet 14:2571-86 (2005) doi:10.1093/hmg/ddi292
